YPR071W (SGD:S000006275)
GO-CAM causal activity model. Organism: Saccharomyces cerevisiae S288C.

Annotated activities:
- YPR071W has no recorded molecular function [no data found: GO_REF:0000015]
- YPR071W has no recorded biological process [no data found: GO_REF:0000015]
Other statements:
- YPR071W (located in cell periphery) [high throughput direct assay: PMID 26928762]
- YPR071W (located in endoplasmic reticulum) [high throughput direct assay: PMID 26928762]